TRNA modification in Deinococcus geothermalis (strain DSM 11300 / CIP 105573 / AG-3a)

Class: tRNA modification

Member: tRNA-cytidine(32) 2-sulfurtransferase, gene ttcA (Dgeo_1896), UniProt Q1IX43, EC 2.8.1.-
  cytidine(32) in tRNA + S-sulfanyl-L-cysteinyl-[cysteine desulfurase] + AH2 + ATP => 2-thiocytidine(32) in tRNA + L-cysteinyl-[cysteine desulfurase] + A + AMP + diphosphate + H(+) [RHEA:57048]
  Cofactors: Mg(2+), [4Fe-4S] cluster
  Location: Cytoplasm
  Function: Catalyzes the ATP-dependent 2-thiolation of cytidine in position 32 of tRNA, to form 2-thiocytidine (s(2)C32). The sulfur atoms are provided by the cysteine/cysteine desulfurase (IscS) system.
  Evidence for the pathway: by sequence model
